# SAM-Chlorobi regulon

Organism: Pelodictyon phaeoclathratiforme BU-1
Source: RegPrecise 3
Regulator type: RNA regulatory element
Size: 2 genes in 1 operons
Method: comparative genomics reconstruction; positions are relative to the first gene's start codon

Regulated operons:
Operon metK-achY
  Element: GACATCCCCATTACC... at -209 (score 77.6)
  metK (Ppha_2094): S-adenosylmethionine synthetase (EC 2.5.1.6)
  achY (Ppha_2095): Adenosylhomocysteinase (EC 3.3.1.1)

Biological process: Methionine metabolism
Regulator family: RF01724
Regulog: SAM-Chlorobi - Chlorobiales
